Type: protein
Organism: Homo sapiens

Curated causal relations that act on it:
1. DIP2A (Disco-interacting protein 2 homolog A) up-regulates the activity of [this protein] by acetylation.
  Evidence (PMID 31600191; Mus musculus, brain): DIP2A binds to cortactin and modulates cortactin acetylation. Autism candidate gene disconnected-interacting protein homolog 2 A (DIP2A) is known to be involved in acetylated coenzyme A (Ac-CoA) synthesis and is primarily expressed in the brain regions with abundant pyramidal neurons. We further identified that DIP2A interacted with cortactin, an activity-dependent spine remodeling protein. The binding activity of DIP2A-PXXP motifs (P, proline; X, any residue) with the cortactin-Src homology 3 (SH3) domain was critical for maintaining the level of acetylated cortactin.
2. CTTNBP2 (Cortactin-binding protein 2) up-regulates the activity of [this protein] by binding.
  Evidence (PMID 22262902; Rattus norvegicus, neuron): Fluorescence recovery after photobleaching further suggested that CTTNBP2 modulates the mobility of cortactin in neurons. CTTNBP2 may thus help to immobilize cortactin in dendritic spines and control the density of dendritic spines.
3. CTTNBP2NL (CTTNBP2 N-terminal-like protein) up-regulates the activity of [this protein] by binding.
  Evidence (PMID 23015759; Rattus norvegicus): CTTNBP2NL interacts with cortactin and targets cortactin to stress fibers.
4. PTPN1 (Tyrosine-protein phosphatase non-receptor type 1) up-regulates the activity of [this protein] by dephosphorylation at Tyr421 (RLPSSPVyEDAASFK), Tyr446 (GTEPEPVySMEAADY).
  Evidence (PMID 27824079; Homo sapiens): We conclude that Mena INV promotes invadopodium maturation by inhibiting normal dephosphorylation of cortactin at tyrosine 421 by the phosphatase PTP1B.
  Evidence (PMID 18387954; Chlorocebus aethiops, COS cell): Here, we have identified cortactin, a central regulator of actin cytoskeletal dynamics, as a substrate of PTP1B. A trapping mutant of PTP1B binds cortactin at the phosphorylation site Tyr446,  Cortactin exerts its effects on the actin cytoskeleton by interacting directly with the Arp2/3 complex , F-actin  Src phosphorylates murine cortactin predominantly at three key sites in vitro, Tyr421, Tyr466, and Tyr482 (corresponding to Tyr421, Tyr470, and Try486 in human cortactin), resulting in decreased actin cross-linking activity
5. ABL1 (Tyrosine-protein kinase ABL1) up-regulates the activity of [this protein] by phosphorylation at Tyr486 (YPAEDSTyDEYENDL).
  Evidence (PMID 20861316; Homo sapiens): Because phosphorylation by c-Abl augments nmMLCK-cortactin interaction to a greater degree than does pp60src phosphorylation, it is likely that phosphorylation sites on nmMLCK unique to c-Abl (i.e., other than Y464 and Y846) are responsible for this enhanced protein-protein interaction. Moreover, our data indicate that cortactin is itself rapidly phosphorylated on Y486 by c-Abl in EC after S1P (Figure 9).
6. ERK1/2 (protein family: MAPK3, MAPK1) up-regulates [this protein] by phosphorylation.
  Evidence (PMID 20444238; Homo sapiens, neuron; inferred from 70% family members): Cortactin is regulated by multiple phosphorylation events, including phosphorylation of s405 and s418 by extracellular regulated kinases (erk)1/2. Erk1/2 phosphorylation of cortactin has emerged as an important positive regulatory modification, enabling cortactin to bind and activate the arp2/3 regulator neuronal wiskott-aldrich syndrome protein (n-wasp), promoting actin polymerization and enhancing tumor cell movement.
7. Gbeta (protein family: GNB5, GNB3, GNB1, GNB2, GNB4) up-regulates [this protein] by phosphorylation.
  Evidence (PMID 20444238; Homo sapiens, neuron; inferred from 70% family members): Cortactin is regulated by multiple phosphorylation events, including phosphorylation of s405 and s418 by extracellular regulated kinases (erk)1/2. Erk1/2 phosphorylation of cortactin has emerged as an important positive regulatory modification, enabling cortactin to bind and activate the arp2/3 regulator neuronal wiskott-aldrich syndrome protein (n-wasp), promoting actin polymerization and enhancing tumor cell movement.
8. MAPK1 (Mitogen-activated protein kinase 1) up-regulates [this protein] by phosphorylation at Ser405 (KTQTPPVsPAPQPTE), Ser418 (TEERLPSsPVYEDAA).
  Evidence (PMID 21079800; Homo sapiens, neuron): Cortactin is regulated by multiple phosphorylation events, including phosphorylation of s405 and s418 by extracellular regulated kinases (erk)1/2. Erk1/2 phosphorylation of cortactin has emerged as an important positive regulatory modification, enabling cortactin to bind and activate the arp2/3 regulator neuronal wiskott-aldrich syndrome protein (n-wasp), promoting actin polymerization and enhancing tumor cell movement.
  Evidence (PMID 20444238; Homo sapiens, neuron): Cortactin is regulated by multiple phosphorylation events, including phosphorylation of s405 and s418 by extracellular regulated kinases (erk)1/2. Erk1/2 phosphorylation of cortactin has emerged as an important positive regulatory modification, enabling cortactin to bind and activate the arp2/3 regulator neuronal wiskott-aldrich syndrome protein (n-wasp), promoting actin polymerization and enhancing tumor cell movement.
9. MAPK3 (Mitogen-activated protein kinase 3) up-regulates [this protein] by phosphorylation at Ser418 (TEERLPSsPVYEDAA), Ser405 (KTQTPPVsPAPQPTE).
  Evidence (PMID 20444238; Homo sapiens): Cortactin is regulated by multiple phosphorylation events, including phosphorylation of s405 and s418 by extracellular regulated kinases (erk)1/2. Erk1/2 phosphorylation of cortactin has emerged as an important positive regulatory modification, enabling cortactin to bind and activate the arp2/3 regulator neuronal wiskott-aldrich syndrome protein (n-wasp), promoting actin polymerization and enhancing tumor cell movement.
  Evidence (PMID 21079800; Homo sapiens, neuron): Cortactin is regulated by multiple phosphorylation events, including phosphorylation of s405 and s418 by extracellular regulated kinases (erk)1/2. Erk1/2 phosphorylation of cortactin has emerged as an important positive regulatory modification, enabling cortactin to bind and activate the arp2/3 regulator neuronal wiskott-aldrich syndrome protein (n-wasp), promoting actin polymerization and enhancing tumor cell movement.
10. PAK1 (Serine/threonine-protein kinase PAK 1) up-regulates [this protein] by phosphorylation at Ser405 (KTQTPPVsPAPQPTE), Ser418 (TEERLPSsPVYEDAA).
  Evidence (PMID 21079800; Homo sapiens): Strikingly, we find that pak1 phosphorylation of cortactin on serine residues 405 and 418 increases its association with n-wasp. Thus, pak1, by controlling the interaction between cortactin and n-wasp, could regulate the polymerization of actin during clathrin-independent endocytosis.
  Evidence (PMID 20444238; Homo sapiens): Strikingly, we find that pak1 phosphorylation of cortactin on serine residues 405 and 418 increases its association with n-wasp. Thus, pak1, by controlling the interaction between cortactin and n-wasp, could regulate the polymerization of actin during clathrin-independent endocytosis.
11. PRKCD (Protein kinase C delta type) up-regulates the activity of [this protein] by phosphorylation at Ser418 (KTQTPPVsPAPQPTE), Ser405 (KTQTPPVsPAPQPTE).
  Evidence (PMID 26490115; Cricetulus griseus): Together these findings demonstrate that phosphorylation of cortactin on S405 and S418 residues is required for its interaction with WAVE2 in MCP1-induced cytoskeleton remodeling, facilitating HASMC migration. In addition, the MCP1-induced cortactin phosp
  Evidence (PMID 26490115; Cricetulus griseus): Together these findings demonstrate that phosphorylation of cortactin on S405 and S418 residues is required for its interaction with WAVE2 in MCP1-induced cytoskeleton remodeling, facilitating HASMC migration. In addition, the MCP1-induced cortactin phosphorylation is dependent on PLCβ3-mediated PKCδ activation
12. PTK2B (Protein-tyrosine kinase 2-beta) up-regulates the activity of [this protein] by phosphorylation at Tyr470 (AYATEAVyESAEAPG), Tyr421 (RLPSSPVyEDAASFK), Tyr486 (YPAEDSTyDEYENDL).
  Evidence (PMID 29133485; Homo sapiens): In conclusion, these data suggest that Pyk2 phosphorylates cortactin on tyrosine residues Y421, Y466, and Y482. To confirm the direct and indirect effects of Pyk2 on cortactin phosphorylation, we used cells overexpressing Arg YFP and treated with Pyk2 siRNA or a nonsilencing siRNA.
13. NMDA (protein family: GRIN2D, GRIN3B, GRIN1, GRIN2A, GRIN2B, GRIN2C, GRIN3A) up-regulates the quantity of [this protein] by relocalization.
  Evidence (PMID 14684878; Homo sapiens, brain): Here we show that cortactin is concentrated with F-actin in dendritic spines of cultured hippocampal neurons but is redistributed to the dendritic shaft in response to NMDA receptor activation. these findings indicate that the translocation of cortactin is induced by the activation of NMDA receptors.
14. NMDA receptor_2A (complex: GRIN1, GRIN2A) up-regulates the quantity of [this protein] by relocalization.
  Evidence (PMID 14684878; Homo sapiens, brain): Here we show that cortactin is concentrated with F-actin in dendritic spines of cultured hippocampal neurons but is redistributed to the dendritic shaft in response to NMDA receptor activation. these findings indicate that the translocation of cortactin is induced by the activation of NMDA receptors.
15. NMDA receptor_2B (complex: GRIN1, GRIN2B) up-regulates the quantity of [this protein] by relocalization.
  Evidence (PMID 14684878; Homo sapiens, brain): Here we show that cortactin is concentrated with F-actin in dendritic spines of cultured hippocampal neurons but is redistributed to the dendritic shaft in response to NMDA receptor activation. these findings indicate that the translocation of cortactin is induced by the activation of NMDA receptors.
16. NMDA receptor_2C (complex: GRIN1, GRIN2C) up-regulates the quantity of [this protein] by relocalization.
  Evidence (PMID 14684878; Homo sapiens, brain): Here we show that cortactin is concentrated with F-actin in dendritic spines of cultured hippocampal neurons but is redistributed to the dendritic shaft in response to NMDA receptor activation. these findings indicate that the translocation of cortactin is induced by the activation of NMDA receptors.
17. NMDA receptor_2D (complex: GRIN2D, GRIN1) up-regulates the quantity of [this protein] by relocalization.
  Evidence (PMID 14684878; Homo sapiens, brain): Here we show that cortactin is concentrated with F-actin in dendritic spines of cultured hippocampal neurons but is redistributed to the dendritic shaft in response to NMDA receptor activation. these findings indicate that the translocation of cortactin is induced by the activation of NMDA receptors.
18. PTPN6 (Tyrosine-protein phosphatase non-receptor type 6) down-regulates the activity of [this protein] by dephosphorylation at Tyr421 (RLPSSPVyEDAASFK).
  Evidence (PMID 34088320; Homo sapiens): Shp1 interacts with cortactin and reduces cortactin phosphorylation at tyrosine 421; 3. induction of Shp1-cortactin complex formation impairs cortactin scaffolding-activity and negatively affects invadopodia behaviour; 4.
19. PTPRG (Receptor-type tyrosine-protein phosphatase gamma) down-regulates the activity of [this protein] by dephosphorylation at Tyr470 (AYATEAVyESAEAPG).
  Evidence (PMID 25624455; in vitro): PTPRG activation by the P1-WD peptide affected the tyrosine phosphorylation of several signaling molecules. Data analysis identified 31 molecules whose phosphorylation was modified in a statistically significant manner (Table I). inhibition of ABL1, BMX, BTK, DAB1, ITGB1, JAK2, KDR, KIT, LIMK1, MET, PDGFRB, SHC1, and VCL correlates with tyrosine dephosphorylation. In contrast, SRC inhibition correlates with hyperphosphorylation of the inhibitory Tyr530 residue and with dephosphorylation of the activatory Tyr419. Moreover, CDK2 and [this protein] inhibition correlates with a hyperphosphorylation of the inhibitory Tyr15 and Tyr470, respectively. In contrast, a subgroup of 13 proteins, including BLNK, DOK2, ERBB2, GRIN2B, INSR, PDGFRA, PRKCD, PXN, STAT1, STAT2, STAT3, STAT5A, and ZAP70, appears to be activated by PTPRG activity.
20. FGFR1 (Fibroblast growth factor receptor 1) down-regulates [this protein] by phosphorylation at Tyr446 (GTEPEPVySMEAADY).
  Evidence (PMID 12601080; Homo sapiens): Cortactin, which is an actin-binding protein that also plays a role in actin cytoskeleton dynamics (45), was phosphorylated on tyr-446 in our assay (by fgfr1).Phosphorylation of these residues attenuates the f-actin cross-linking activity
21. PRKD1 (Serine/threonine-protein kinase D1) down-regulates [this protein] by phosphorylation at Ser298 (EKLAKHEsQQDYSKG), Ser348 (EAVTSKTsNIRANFE).
  Evidence (PMID 20363754; Homo sapiens): Pkd phosphorylates cortactin in vitro and in vivo at serine 298 thereby generating a 14-3-3 binding motif. In vitro, a phosphorylation-deficient cortactin-s298a protein accelerated vca-arp-cortactin-mediated synergistic actin polymerization and showed reduced f-actin binding
  Evidence (PMID 19038333; Homo sapiens, breast cancer cell): Here we have investigated the possible role of pkd as a cortactin kinase. Using a mass spectrometric approach, we found that pkd phosphorylates cortactin on ser 298 examination of cortactin phosphorylation kinetics revealed that ser 298 serves as a priming site for subsequent phosphorylation of ser 348
22. PTK2 (Focal adhesion kinase 1) down-regulates the activity of [this protein] by phosphorylation at Tyr421 (RLPSSPVyEDAASFK), Tyr470 (AYATEAVyESAEAPG), Tyr486 (YPAEDSTyDEYENDL).
  Evidence (PMID 22952866; Homo sapiens): FAK can directly phosphorylate cortactin at Y421 and Y466, and these sites are also phosphorylated by Src and Abl/Arg tyrosine kinases. GFP-FAK re-expression in FAK-/- MEFs enhances FA turnover (XREF_FIG) and cortactin knockdown slows FA turnover (XREF_FIG).
  Evidence (PMID 22952866; Homo sapiens): FAK directly phosphorylates cortactin at Y421 and Y466 and over-expression of cortactin Y421, Y466, and Y482 mutated to phenylalanine (3YF) prevented FAK-enhanced FA turnover and cell motility. GFP-FAK re-expression in FAK-/- MEFs enhances FA turnover (XREF_FIG) and cortactin knockdown slows FA turnover (XREF_FIG).
23. SRC (Proto-oncogene tyrosine-protein kinase Src) down-regulates [this protein] by phosphorylation at Tyr486 (YPAEDSTyDEYENDL), Tyr446 (GTEPEPVySMEAADY), Tyr470 (AYATEAVyESAEAPG).
  Evidence (PMID 12601080; Homo sapiens): Cortactin was first identified as a substrate of v-src (46) that mediates in vitro phosphorylation of residues tyr-421, tyr-466, and tyr-482 at the c terminus of the murine ortholog (47). Phosphorylation of these residues attenuates the f-actin cross-linking activity
24. SRC (Proto-oncogene tyrosine-protein kinase Src) down-regulates the activity of [this protein] by phosphorylation at Tyr421 (RLPSSPVyEDAASFK).
  Evidence (PMID 15169891; in vitro): Erk phosphorylation and a mimicking S405,418D double mutation enhanced cortactin binding and activation of N-WASP. In contrast, Src phosphorylation inhibited the ability of cortactin previously phosphorylated by Erk, and that of S405,418D double mutant cortactin, to bind and activate N-WASP. Furthermore, Y-->D mutation of three tyrosine residues targeted by Src (Y421, Y466, and Y482) inhibited the ability of S405,418D cortactin to activate N-WASP.

Regulated entity: CTTN
Identifier: Q14247
Protein name: Src substrate cortactin